Pathway comparison between the BT inositol lipid cluster and the predicted alternative inositol lipid pathway
Characterization of inositol lipid metabolism in gut-associated Bacteroidetes. Stacey L. Heaver, et al. Nat Microbiol. 2022;7(7):986-1000. PMC9246714, F8

At left, the BT-like inositol lipid synthesis pathway defined in this work. At right, the putative inositol lipid synthesis pathway genomically predicted for multiple Bacteroidetes spp., with predicted enzymes (in purple) from the Bacteroides vulgatus genome (NCBI reference sequence NC_009614.1). Inositol glycerophospholipids are on a gray background with green text; inositol sphingolipids are on a white background with red text. Branching patterns of BT DHC-based lipids and B. vulgatus lipids are predicted and not confirmed. SPT = serine palmitoyltransferase; MIPS = myo-inositol phosphate synthase; PIPPh = phosphatidylinositol phosphate phosphatase.
